L-isoleucine biosynthesis in Yersinia pestis bv. Antiqua (strain Nepal516)

Class: Amino-acid biosynthesis

Sub-pathway: L-isoleucine from 2-oxobutanoate
Step 2 of 4: Ketol-acid reductoisomerase (NADP(+)), gene ilvC (YPN_0077), UniProt Q1CNM0, EC 1.1.1.86
  (2R)-2,3-dihydroxy-3-methylbutanoate + NADP(+) = (2S)-2-acetolactate + NADPH + H(+) [RHEA:22068]
  (2R,3R)-2,3-dihydroxy-3-methylpentanoate + NADP(+) = (S)-2-ethyl-2-hydroxy-3-oxobutanoate + NADPH + H(+) [RHEA:13493]
  Cofactors: Mg(2+)
  Evidence for the pathway: by sequence model
Step 3 of 4: Dihydroxy-acid dehydratase, gene ilvD (YPN_0069), UniProt Q1CNM8, EC 4.2.1.9
  (2R)-2,3-dihydroxy-3-methylbutanoate => 3-methyl-2-oxobutanoate + H2O [RHEA:24809]
  (2R,3R)-2,3-dihydroxy-3-methylpentanoate => (S)-3-methyl-2-oxopentanoate + H2O [RHEA:27694]
  Cofactors: [2Fe-2S] cluster, Mg(2+)
  Function: Functions in the biosynthesis of branched-chain amino acids. Catalyzes the dehydration of (2R,3R)-2,3-dihydroxy-3-methylpentanoate (2,3-dihydroxy-3-methylvalerate) into 2-oxo-3-methylpentanoate (2-oxo-3-methylvalerate) and of (2R)-2,3-dihydroxy-3-methylbutanoate (2,3-dihydroxyisovalerate) into 2-oxo-3-methylbutanoate (2-oxoisovalerate), the penultimate precursor to L-isoleucine and L-valine, respectively.
  Evidence for the pathway: by sequence model
